Pathway: L-proline biosynthesis
Organism: Chlorobium phaeovibrioides (strain DSM 265 / 1930) (Prosthecochloris vibrioformis (strain DSM 265))

Class: Amino-acid biosynthesis

Sub-pathway: L-glutamate 5-semialdehyde from L-glutamate
Step 2 of 2: Gamma-glutamyl phosphate reductase, gene proA (Cvib_1295), UniProt A4SFP8, EC 1.2.1.41
  L-glutamate 5-semialdehyde + phosphate + NADP(+) = L-glutamyl 5-phosphate + NADPH + H(+) [RHEA:19541]
  Location: Cytoplasm
  Function: Catalyzes the NADPH-dependent reduction of L-glutamate 5-phosphate into L-glutamate 5-semialdehyde and phosphate. The product spontaneously undergoes cyclization to form 1-pyrroline-5-carboxylate.
  Evidence for the pathway: by sequence model
